Target: ZNF225
Organism: Homo sapiens
Identifier: Q9UK10
Protein name: Zinc finger protein 225

Regulation collected from pathway and interaction resources:
- Signalling regulators without a cited paper, each activates ZNF225: EPHB2, MAPK1 [KEGG]
- Transcription factors without a cited paper, each regulates transcription of ZNF225: STAT1 [HOCOMOCO, JASPAR, KEGG, DoRothEA confidence C]
- Binding partners, no direction known: CCL5 [KEGG]; CREB3 [KEGG]; EPHB2 [KEGG]; HIF1AN [KEGG]; IBSP [KEGG]; MAPK1 [KEGG]; PTH [KEGG]; SPP1 [KEGG]

Intercellular roles and location: intracellular